TRAIP (TRAF interacting protein)
Signalling relations curated in SPIKE. Organism: Homo sapiens.

- Interacts with: UBE2Z (Y2H) [PMID 19549727]; FYN [PMID 17474147]; PLCG1 [PMID 17474147]; GRB2 [PMID 17474147]; SLK [PMID 17474147]; NCK1 [PMID 17474147]